EC 6.1.1.23: aspartate-tRNAAsn ligase (BRENDA) (part 2 of 2)
Reaction: ATP + L-aspartate + tRNAAsx = AMP + diphosphate + L-aspartyl-tRNAAsx

Akochy, P.M.; Lapointe, J.; Roy, P.H. Natural insertion of the bro-1 beta-lactamase gene into the gatCAB operon affects Moraxella catarrhalis aspartyl-tRNA(Asn) amidotransferase activity (2012), Microbiology, 158, 2363-2371.
Organisms: Moraxella catarrhalis
Natural substrates and products: ATP + L-aspartate + tRNAAsn -> AMP + diphosphate + aspartyl-tRNAAsn
Names used: ND-AspRS; non-discriminating aspartyl-tRNA synthetase

Fuengfuloy, P.; Chuawong, P.; Suebka, S.; Wattana-Amorn, P.; Williams, C.; Crump, M.P.; Songsiriritthigul, C. Overproduction of the N-terminal anticodon-binding domain of the non-discriminating aspartyl-tRNA synthetase from Helicobacter pylori for crystallization and NMR measurements (2013), Protein Expr. Purif., 89, 25-32.
Organisms: Helicobacter pylori
Natural substrates and products: ATP + L-aspartate + tRNAAsn -> AMP + diphosphate + aspartyl-tRNAAsn; ATP + L-aspartate + tRNAAsp -> AMP + diphosphate + aspartyl-tRNAAsp
Subunits: monomer (1 * 12870, calculated from amino acid sequence); monomer (1 * 15500, gel filtration)
Molecular weight: 12870 Da (1 * 12870, calculated from amino acid sequence); 15500 Da (gel filtration)
Thermal stability: 20-42 °C (the recombinant purified N-terminal anticodon-binding domain of non-discriminating aspartyl-tRNA synthetase is stable up to 42°C)
Crystal structure: N-terminal anticodon-binding domain of non-discriminating aspartyl-tRNA synthetase, hanging drop vapor diffusion method, using 30% (w/v) PEG 4000, 100 mM ammonium sulfate, 100 mM sodium citrate at pH 5.6
Cloning: the N-terminal anticodon-binding domain of non-discriminating aspartyl-tRNA synthetase is expressed in Escherichia coli BL21(DE3) cells
Purification: Ni-NTA column chromatography, and gel filtration
Names used: ND-AspRS; non-discriminating aspartyl-tRNA synthetase

Mladenova, S.R.; Stein, K.R.; Bartlett, L.; Sheppard, K. Relaxed tRNA specificity of the Staphylococcus aureus aspartyl-tRNA synthetase enables RNA-dependent asparagine biosynthesis (2014), FEBS Lett., 588, 1808-1812 .
Organisms: Staphylococcus aureus, Staphylococcus aureus FPR3757
Natural substrates and products: ATP + L-aspartate + tRNAAsp -> AMP + diphosphate + L-aspartyl-tRNAAsp [Staphylococcus aureus, Staphylococcus aureus FPR3757]
Substrates and products: ATP + L-aspartate + tRNAAsn -> AMP + diphosphate + L-aspartyl-tRNAAsn [Staphylococcus aureus, Staphylococcus aureus FPR3757]
Cofactors: ATP [Staphylococcus aureus]
KM: 0.0024 mM for tRNAAsp (at pH 7.2 and 37°C) [Staphylococcus aureus]; 0.0031 mM for tRNAAsn (at pH 7.2 and 37°C) [Staphylococcus aureus]
kcat: 0.2 s-1 for tRNAAsn (at pH 7.2 and 37°C) [Staphylococcus aureus]; 0.24 s-1 for tRNAAsp (at pH 7.2 and 37°C) [Staphylococcus aureus]
kcat/KM: 70 mM-1 s-1 for tRNAAsn (at pH 7.2 and 37°C) [Staphylococcus aureus]; 100 mM-1 s-1 for tRNAAsp (at pH 7.2 and 37°C) [Staphylococcus aureus]
Cloning: expressed in Escherichia coli [Staphylococcus aureus]
Purification: Ni-NTA column chromatography [Staphylococcus aureus]
Names used: Aspartyl-tRNA synthetase [Staphylococcus aureus]; AspRS [Staphylococcus aureus]

Nair, N.; Raff, H.; Islam, M.T.; Feen, M.; Garofalo, D.M.; Sheppard, K. The Bacillus subtilis and Bacillus halodurans aspartyl-tRNA synthetases retain recognition of tRNAAsn (2016), J. Mol. Biol., 428, 618-630 .
Organisms: Bacillus subtilis, Bacillus subtilis 168, Borreliella burgdorferi, Halalkalibacterium halodurans
Protein: aspS (O32038) [Bacillus subtilis, Bacillus subtilis 168]; aspS (Q9KDG1) [Halalkalibacterium halodurans]
Natural substrates and products: ATP + L-aspartate + tRNAAsp -> AMP + diphosphate + L-aspartyl-tRNAAsp [Borreliella burgdorferi, Halalkalibacterium halodurans, Bacillus subtilis, Bacillus subtilis 168]
Substrates and products: ATP + L-aspartate + tRNAAsn -> AMP + diphosphate + L-aspartyl-tRNAAsn (about 20% activity compared to tRNAAsp) [Halalkalibacterium halodurans, Bacillus subtilis, Bacillus subtilis 168]; ATP + L-aspartate + tRNAAsn -> AMP + diphosphate + L-aspartyl-tRNAAsn (about 60% activity compared to tRNAAsp) [Borreliella burgdorferi]; ATP + L-aspartate + tRNAAsp -> AMP + diphosphate + L-aspartyl-tRNAAsp (100% activity) [Borreliella burgdorferi, Halalkalibacterium halodurans, Bacillus subtilis, Bacillus subtilis 168]; the enzyme shows no activity with tRNAGln [Borreliella burgdorferi, Halalkalibacterium halodurans, Bacillus subtilis, Bacillus subtilis 168]
Cofactors: ATP [Borreliella burgdorferi, Halalkalibacterium halodurans, Bacillus subtilis]
KM: 0.0007 mM for tRNAAsn (at pH 8.0 and 37°C) [Halalkalibacterium halodurans]; 0.0015 mM for tRNAAsp (at pH 8.0 and 37°C) [Halalkalibacterium halodurans]; 0.0016 mM for tRNAAsp (at pH 7.2 and 37°C) [Bacillus subtilis]; 0.0016 mM for tRNAAsn (at pH 7.2 and 37°C) [Bacillus subtilis]
kcat: 0.012 s-1 for tRNAAsn (at pH 8.0 and 37°C) [Halalkalibacterium halodurans]; 0.058 s-1 for tRNAAsn (at pH 7.2 and 37°C) [Bacillus subtilis]; 0.115 s-1 for tRNAAsp (at pH 8.0 and 37°C) [Halalkalibacterium halodurans]; 0.36 s-1 for tRNAAsp (at pH 7.2 and 37°C) [Bacillus subtilis]
kcat/KM: 17 mM-1 s-1 for tRNAAsn (at pH 8.0 and 37°C) [Halalkalibacterium halodurans]; 40 mM-1 s-1 for tRNAAsn (at pH 7.2 and 37°C) [Bacillus subtilis]; 80 mM-1 s-1 for tRNAAsp (at pH 8.0 and 37°C) [Halalkalibacterium halodurans]; 220 mM-1 s-1 for tRNAAsp (at pH 7.2 and 37°C) [Bacillus subtilis]
Cloning: expressed in Escherichia coli JF448 cells [Borreliella burgdorferi, Halalkalibacterium halodurans, Bacillus subtilis]
Names used: Aspartyl-tRNA synthetase [Borreliella burgdorferi, Halalkalibacterium halodurans, Bacillus subtilis]; AspRS [Borreliella burgdorferi, Halalkalibacterium halodurans, Bacillus subtilis]

Alperstein, A.; Ulrich, B.; Garofalo, D.M.; Dreisbach, R.; Raff, H.; Sheppard, K. The predatory bacterium Bdellovibrio bacteriovorus aspartyl-tRNA synthetase recognizes tRNAAsn as a substrate (2014), PLoS ONE, 9, e110842 .
Organisms: Bdellovibrio bacteriovorus, Bdellovibrio bacteriovorus HD100
Protein: aspS (Q6MI59) [Bdellovibrio bacteriovorus, Bdellovibrio bacteriovorus HD100]
Natural substrates and products: ATP + L-aspartate + tRNAAsp -> AMP + diphosphate + L-aspartyl-tRNAAsp [Bdellovibrio bacteriovorus, Bdellovibrio bacteriovorus HD100]
Substrates and products: ATP + L-aspartate + tRNAAsn -> AMP + diphosphate + L-aspartyl-tRNAAsn [Bdellovibrio bacteriovorus, Bdellovibrio bacteriovorus HD100]
Cofactors: ATP [Bdellovibrio bacteriovorus]
KM: 0.0014 mM for tRNAAsp (at pH 7.2 and 37°C) [Bdellovibrio bacteriovorus]; 0.0014 mM for tRNAAsn (at pH 7.2 and 37°C) [Bdellovibrio bacteriovorus]
kcat: 0.17 s-1 for tRNAAsn (at pH 7.2 and 37°C) [Bdellovibrio bacteriovorus]; 0.52 s-1 for tRNAAsp (at pH 7.2 and 37°C) [Bdellovibrio bacteriovorus]
kcat/KM: 120 mM-1 s-1 for tRNAAsn (at pH 7.2 and 37°C) [Bdellovibrio bacteriovorus]; 400 mM-1 s-1 for tRNAAsp (at pH 7.2 and 37°C) [Bdellovibrio bacteriovorus]
Cloning: expressed in Escherichia coli BL21(DE3) cells [Bdellovibrio bacteriovorus]
Purification: nickel-affinity column chromatography [Bdellovibrio bacteriovorus]
Names used: Aspartyl-tRNA synthetase [Bdellovibrio bacteriovorus]; AspRS [Bdellovibrio bacteriovorus]

Suzuki, T.; Nakamura, A.; Kato, K.; Söll, D.; Tanaka, I.; Sheppard, K.; Yao, M. Structure of the Pseudomonas aeruginosa transamidosome reveals unique aspects of bacterial tRNA-dependent asparagine biosynthesis (2015), Proc. Natl. Acad. Sci. USA, 112, 382-387 .
Organisms: Pseudomonas aeruginosa
Natural substrates and products: ATP + L-aspartate + tRNAAsn -> AMP + diphosphate + L-aspartyl-tRNAAsn
Cofactors: ATP
KM: 0.00061 mM for tRNAAsn (at pH 7.2 and 37°C)
kcat: 0.111 s-1 for tRNAAsn (at pH 7.2 and 37°C)
kcat/KM: 180 mM-1 s-1 for tRNAAsn (at pH 7.2 and 37°C)
Cloning: expressed in Escherichia coli B834 (DE3) cells
Names used: ND-AspRS; nondiscriminating aspartyl-tRNA synthetase